Pathway figure: Everolimus (RAD001) sensitizes prostate cancer cells to docetaxel by down-regulation of HIF-1A and sphingosine kinase 1
Paper: Everolimus (RAD001) sensitizes prostate cancer cells to docetaxel by down-regulation of HIF-1α and sphingosine kinase 1. Heba Alshaker, et al. Oncotarget. 2016 Dec 6;7(49):80943-80956. PMC5348367, F10

Caption: As previously described docetaxel inhibits microtubule depolymerization and induces cancer cell death while sustained SK1 activity/expression contributes to cancer cell proliferation and chemoresistance [–]. RAD001 inhibits mammalian target of rapamycin (mTOR) complex 1 (mTORC1) and down-regulates hypoxia induced factor-1α (HIF-1α) and sphingosine kinase 1 (SK1). SK1 overexpression can block RAD001 effects. SK1 overexpression also induces partial reactivation of mTOR/HIF-1α pathway, suggesting a positive feedback loop mechanism (dashed line, not investigated in this study). Solid lines – mechanisms investigated in this study. Dashed lines - possible feedback pathways. Phosphoinositide 3-kinase (PI3K).
